Reduced fertility / fecundity
Key event 2391, AOP-Wiki

Level of organisation: Individual
Upstream events: Apoptosis; KE5: Altered circulating reproductive hormones

Part of:
- organic UV filter and its Photoproducts reproductive toxicity pathways (AOP 616, as adverse outcome)